Dodecanedioic acid (cpd01740) in ModelSEED biochemistry

formula C12H20O4, charge -2, mass 228.0; SMILES O=C([O-])CCCCCCCCCCC(=O)[O-]; InChIKey TVIDDXQYHWJXFK-UHFFFAOYSA-L

Synonyms: 1,10-Decanedicarboxylic acid; 1,10-Dicarboxydecane; 1,12-Dodecanedioic acid; C12-DCA(2-); decamethylenedicarboxylic acid; dodecanedioate

KEGG C02678; MetaCyc CPD-10670; ChEBI 76273

Formed in:
- H2O + dodecanedioyl-CoA => CoA + H+ + Dodecanedioic acid (rxn51208)
Consumed in:
- ATP + CoA + Dodecanedioic acid <=> PPi + AMP + dodecanedioyl-CoA (rxn51130)